Pharmacological, Neurochemical, and Behavioral Mechanisms Underlying the Anxiolytic- and Antidepressant-like Effects of Flavonoid Chrysin
Pharmacological, Neurochemical, and Behavioral Mechanisms Underlying the Anxiolytic- and Antidepressant-like Effects of Flavonoid Chrysin. Juan Francisco Rodríguez-Landa, et al. Molecules. 2022 Jun;27(11):3551. PMC9182416, F3

Possible mechanisms of action involved in the antidepressant-like effect of chrysin. (A) The flavonoid chrysin can modulate ERα and ERβ of membrane, which triggers the MAPK/ERK1/2 signaling pathway involved in phosphorylation and subsequent CREB activation (CREB), which promotes the increase of BDNF levels (BDNF) [,,,], which can further activate the MAPK/ERK1/2 signaling by the TrkB interaction []. The above-mentioned pathway also promotes an increase of TpOH expression (TpOH) and serotonin levels (Serotonin) resulting in the antidepressant-like effect [,]. (B) Furthermore, chrysin can decrease the pro-inflammatory cytokine levels (TNF-α, IL-1β, IL-6, IFN-γ), which inhibits IDO activity (IDO) improving serotonergic neurotransmission and producing its antidepressant-like effect []. ER = estrogen receptor; MAPK = mitogen-activated-protein-kinases; CREB = cAMP response element binding; BDNF = brain derived neurotrophic factor; TrkB = tropomyosinreceptor kinase B; TpOH = tryptophan-hydroxylase; TNF-α = tumor necrosis factor-α; IL-1β = interleukin 1 beta; IL-6 = interleukin 6; IFN-γ = interferon gamma; IDO = indoleamine 2,3-dioxygenase; ERK1/2 = extracellular signal-regulated kinase 1 and 2; KYN = kynurenine. (Figure was prepared by the authors).
